A microbial biotransformation rule
Aerobic Likelihood: Neutral
EAWAG-BBD Reaction(s):
Not found
Comments:
This rule handles the benzoate epoxidation pathway including epoxide formation, meta ring cleavage and oxidation of the aldehyde product to form 3,4-dehydroadipyl-CoA. CoA ligation to the carboxyl group occurs prior to epoxidation but is bypassed in this rule for simplification. Based on Rather et al., 2010.
Similarities:
bt0438: Phenylacetate --> 2-Oxepin-2(3H)-ylideneacetate

Rule bt0442: Benzoate -> 3,4-Dehydroadipoate.